Kinetic measurements of one enzymatic reaction
Escherichia coli: phosphoribosylformylglycinamidine synthase (EC 6.3.5.3), purL (P15254). Source: Formylglycinamide ribonucleotide synthetase from Escherichia coli: cloning, sequencing, overproduction, isolation, and characterization (PMID 2659070).
  - forward direction; recombinant; 37 °C; Km(NH3) 1 M

Reaction: ATP + H2O + NH3 + 5'-Phosphoribosyl-N-formylglycinamide <-> ADP + Phosphate + 2-(Formamido)-N1-(5'-phosphoribosyl)acetamidine (SABIO-RK)